A drug

[Properties]
* Source: Quisqualis indica
* Component: Palmitic acid, Pentosan, Malate, Citrate, Succinate, N-Methylnicotinate, Quisqualic acid, Oleanic acid, Phytosterol, Sugar, Glucosazon

[Efficacy]
* Anthelmintic

This drug is Quisqualis fruit.
KEGG drug D09141
Also called: Rangoon creeper fruit

[Classification]
* Risk category of Japanese OTC drugs > Third-class OTC drugs > Crude drugs > Quisqualis fruit
* Crude drugs > Dicot plants: rosids > Combretaceae (Indian almond family)

[Comment]
* Combretaceae (Indian-almond family) Rangoon creeper fruit

[Cross-references]
* PubChem: 96025821
